Pathway figure: Metabolic pathway of sphingolipids
Paper: Genetic and functional analyses of SPTLC1 in juvenile amyotrophic lateral sclerosis. So Okubo, et al. J Neurol. 2024 Dec 12;272(1). PMC11638311, F4
Automatic matches of the figure's words to Homo sapiens gene names (unchecked): SPTSSA, SPTLC1, SPTLC2, CERS3, CERS5, CERS2, CERS4, CERS1, DEGS1, DEGS2, SGPP1, SGPP2, SPHK2, CERK

Caption: Metabolic pathway of sphingolipids. Normal serine palmitoyltransferase (SPT) uses l-serine and palmitoyl-CoA as substrates to form 3-keto-dihydrosphingosine. Abnormal SPT associated with HSAN1 uses l-alanine instead of l-serine as substrates, resulting in deoxysphinganine formation. In variants associated with amyotrophic lateral sclerosis (ALS), the abnormal SPT results in excessive production of sphynganines and ceramides, instead of deoxyphinganine formation. ASA arylsulfatase A, CERK ceramide kinase, CERS ceramide synthase, CGT ceramide galactosyltransferase, CST cerebroside sulfotransferase, DEGS dehydroceramide desaturase, GCS glucosylceramide synthase, 3-KSR 3-ketosphinganine reductase, SGPP sphingosine 1-phosphate phosphatase, SPT serine palmitoyltransferase
